Pathway figure: Downstream signaling events in opioid-related liver toxicity
Paper: Could chronic opioid use be an additional risk of hepatic damage in patients with previous liver diseases, and what is the role of microbiome?. Giovanni Tarantino, et al. Front Microbiol. 2024;15(NA). PMC11646994, F1
Candidate Homo sapiens genes, from OCR of the figure and alias matching: TLR2, IL6, CYP3A4, CD36, FAT1, BCR, IGKV3D-20

Caption: Downstream signaling events in opioid-related liver toxicity. First of all, it should be stressed that fentanyl contextually impacts on three levels, which are intertwined and bidirectional, i.e., CNS, gut flora, and liver. The complex ecosystem known as the gut microbiota, encompassing bacteria, viruses, and fungi living in the gastrointestinal system, plays a fundamental role in the control of the host energy metabolism. The liver–gut axis, mediated by intestinal microbiota, could be the link between co-existing liver disease, such as NAFLD and ALD, and the drug addiction. Acetaldehyde, a major toxic metabolite, is one of the principal culprits mediating fibrogenic of alcohol in the liver. Mechanistically, acetaldehyde promotes adduct formation, leading to functional impairments of key proteins, including enzymes. Indeed, gut microbiota of individuals with NAFLD produce enough ethanol to be a driving force in the development and progression of this disease. Gut microbial dysbioses are linked to aberrant immune responses, which are often accompanied by abnormal production of inflammatory cytokines (Il-6 and Il-17). The toxicity of opioids could be mediated also by CYP3A4, key enzyme involved in the fentanyl metabolism. MCH, a neuropeptide primarily transcribed in the lateral hypothalamus, displays multiple functions, mostly controlling feeding behavior and energy homeostasis and regulating the stress axis and emotion. MCH signaling pathway is a potential target to treat obesity, and also anxiety and depression that are at the basis of addiction. NAFLD, non-alcoholic fatty liver disease; ALD, alcoholic liver disease; ROS, reactive oxygen species; TRL, toll-like receptor; IL, interleukin; CYP, cytochrome P450 enzyme; SNC, central nervous system; MCH, melanin-concentrating hormone
